Class: G protein-coupled receptor

Ligands:
- Endogenous: gastrin releasing peptide(14-27) (human) [GRP] (agonist, full agonist, selective; pIC50 9.7-9.8; human; PMID 21729729)
- Endogenous: gastrin-releasing peptide [GRP] (agonist, full agonist, selective; pKi 6.3-8.2; human; PMID 10454496, 7838118, 21729729)
- Endogenous: neuromedin B [NMB|Nmb|Nmb|NMB] (agonist, full agonist; pKi 6.4-8.1; human; PMID 10454496, 7838118)
- Endogenous: neuromedin C [GRP] (agonist, full agonist; pIC50 9.9; human; PMID 21729729)
- (D-Ala11]bombesin (agonist, full agonist; pIC50 9.2-9.3; human; PMID 21729729)
- MK-5046 (agonist, full agonist; pIC50 5.0; human; PMID 23892571)
- Rhodei-litorin (agonist, full agonist; pIC50 7.6; rat; PMID 21729729)
- Rhodei-litorin (agonist, full agonist; pIC50 6.7-7.0; human; PMID 21729729)
- Rhodei-litorin (agonist, full agonist; pKi 7.5; rat; PMID 9325344, 10353842)
- [125I]GRP (human) (agonist, full agonist; human)
- [125I][Tyr4]bombesin (agonist, full agonist; pKd 8.2; human; PMID 7838118)
- [D-Phe6,β-Ala11,Phe13,Nle14]bombesin-(6-14) (agonist, full agonist; pIC50 10.1-10.3; human; PMID 21729729)
- [D-Phe6,β-Ala11,Phe13,Nle14]bombesin-(6-14) (agonist, full agonist, selective; pKi 7.8-8.0; human; PMID 10454496, 31743956)
- [D-Tyr6,β-Ala11,N-Me-Ala13,Nle14]bombesin-(6-14) (agonist, selective; pKi 9.5; human; PMID 31743956)
- [Leu14]bombesin (agonist, selective; pIC50 8.9; human; PMID 21729729)
- [Leu8]-phyllolitorin (agonist, full agonist; pIC50 6.9; rat; PMID 21729729)
- [Leu8]-phyllolitorin (agonist, full agonist; pKi 6.4; rat; PMID 9325344, 10353842)
- [Leu8]-phyllolitorin (agonist, full agonist; pIC50 6.3-6.4; human; PMID 21729729)
- [Phe13]bombesin (agonist, full agonist; pKi 7.5-8.7; human; PMID 10454496)
- [Phe13]bombesin (agonist, full agonist; pKi 9.1; rat; PMID 9325344, 10353842)
- bombesin (agonist; pIC50 9.8-10.2; human; PMID 21729729)
- bombesin (agonist, full agonist; pKi 7.4-8.8; human; PMID 10454496, 7838118)
- bombesin (agonist, full agonist; pKi 8.2-9.1; mouse; PMID 7838118)
- bombesin (agonist, full agonist; pKi 8.4; rat; PMID 7838118)
- gastrin-releasing peptide [GRP] (agonist, full agonist; pKi 8.6-8.9; mouse; PMID 10353842)
- gastrin-releasing peptide [GRP] (agonist, full agonist; pIC50 9.9-10.0; human; PMID 19463875)
- gastrin-releasing peptide [GRP] (agonist, full agonist; pKi 7.7; rat; PMID 7838118, 9325344)
- litorin (agonist; pIC50 8.6-9.3; human; PMID 21729729)
- litorin (agonist, full agonist; pIC50 8.8; rat; PMID 21729729)
- litorin (agonist, full agonist; pKi 8.2; rat; PMID 9325344, 10353842)
- neuromedin B [NMB|Nmb|Nmb|NMB] (agonist, full agonist; pIC50 7.4-7.5; human; PMID 21729729, 19463875)
- neuromedin B [NMB|Nmb|Nmb|NMB] (agonist, full agonist; pKi 6.6; rat; PMID 10454496)
- neuromedin B [NMB|Nmb|Nmb|NMB] (agonist, full agonist; pKi 6.6-7.4; mouse; PMID 7838118)
- neuromedin B (1-30) (human) (agonist, full agonist; pIC50 7.7-7.8; human; PMID 21729729)
- neuromedin C [GRP] (agonist, full agonist; pKi 7.7; rat; PMID 9325344, 10353842)
- neuromedin C [GRP] (agonist, full agonist; pIC50 7.3; rat; PMID 21729729)
- phyllolitorin (agonist, full agonist; pIC50 6.7; rat; PMID 21729729)
- phyllolitorin (agonist, full agonist; pKi 6.6; rat; PMID 9325344, 10353842)
- phyllolitorin (agonist, full agonist; pIC50 5.5; human; PMID 21729729)
- ranatensin (agonist, full agonist; pIC50 9.0; rat; PMID 21729729)
- ranatensin (agonist, full agonist; pKi 8.7; rat; PMID 9325344, 10353842)
- ranatensin (agonist, full agonist; pIC50 8.5-8.7; human; PMID 21729729)
- AM-37 (antagonist; pKi 5.8; human; PMID 28785244)
- Ac-GRP-(20-26)-methylester (antagonist, selective; pIC50 8.7; human; PMID 19463875)
- Ac-GRP-(20-26)-methylester (antagonist, selective; pIC50 8.4; mouse; PMID 2544588)
- BAY86-7548 (antagonist; pIC50 8.6; human; PMID 21729729, 23935037)
- BAY86-7548 (antagonist, selective; pIC50 8.1; human; PMID 35668669, 34830920, 20717822)
- D-Nal,Cys,Tyr,D-Trp,Orn,Val,Cys,Nal-NH2 (antagonist; pIC50 5.0-5.5; human; PMID 19463875)
- D-Nal-Cys-Tyr-D-Trp-Lys-Val-Cys-Nal-NH2 (antagonist; pIC50 5.3-5.6; human; PMID 19463875)
- D-Nal-Cys-Tyr-D-Trp-Lys-Val-Cys-Nal-NH2 (antagonist; pKi 5.0; rat; PMID 10353842)
- D-Nal-Cys-Tyr-D-Trp-Lys-Val-Cys-Nal-NH2 (antagonist; pKi 6.7-6.8; human; PMID 10454496)
- JMV594 (antagonist, selective; pIC50 8.9; mouse; PMID 10231715, 11463790)
- JMV641 (antagonist, selective; pIC50 9.3; mouse; PMID 11463790)
- PD 168368 (antagonist; pIC50 5.8-5.9; human; PMID 19463875)
- PD 168368 (antagonist; pKi 7.5-7.8; human; PMID 10454496)
- PD 176252 (antagonist; pIC50 6.7-6.8; human; PMID 19463875)
- PD 176252 (antagonist; pKi 9.0; human; PMID 9873586)
- [(3-Ph-Pr6), His7,D-Ala11,D-Pro13,ψ13-14),Phe14]bombesin-(6-14) (antagonist; pIC50 12.0; mouse; PMID 8446610)
- [(3-Ph-Pr6), His7,D-Ala11,D-Pro13,ψ13-14),Phe14]bombesin-(6-14) (antagonist, selective; pIC50 9.2; human; PMID 8446610, 19463875)
- [125I][D-Tyr6]bombesin-(6-13)-methyl ester (antagonist; pKd 9.0; rat; PMID 7684815)
- [125I][D-Tyr6]bombesin-(6-13)-methyl ester (antagonist, selective; pKd 9.3; mouse; PMID 7684815)
- [D-Arg1,D-Trp7,9,Leu11]substance P (antagonist; pKi 5.0; rat; PMID 10353842)
- [D-Arg1,D-Trp7,9,Leu11]substance P (antagonist; pIC50 5.8-6.1; human; PMID 19463875)
- [D-Phe12]bombesin (antagonist; pKi 5.0; rat; PMID 10353842)
- [D-Phe6, Leu13, Cpa14,ψ13-14]bombesin-(6-14) (antagonist, selective; pKi 9.8; human; PMID 19463875)
- [D-Phe6, Leu13, Cpa14,ψ13-14]bombesin-(6-14) (antagonist; pKi 7.4; rat; PMID 10353842)
- [D-Phe6, Leu13, Cpa14,ψ13-14]bombesin-(6-14) (antagonist, selective; pIC50 8.9-8.9; human; PMID 19463875)
- [D-Phe6, Stat13, Leu14]Bn(6-14) (antagonist, selective; pIC50 8.1; human; PMID 20717822)
- [D-Phe6]bombesin(6-13)methyl ester (antagonist; pKi 8.0; rat; PMID 10353842)
- [D-Phe6]bombesin(6-13)methyl ester (antagonist; pIC50 8.4-9.1; human; PMID 19463875)
- [D-Phe6]bombesin(6-13)methyl ester (antagonist; pKi 5.0; human; PMID 10454496)
- [D-Phe6]bombesin(6-13)propylamide (antagonist; pIC50 8.6-9.4; human; PMID 19463875)
- [D-Phe6]bombesin(6-13)propylamide (antagonist; pKi 8.2; rat; PMID 10353842)
- [D-Pro4,D-Trp7,9,10]substance P (4-11) (antagonist; pIC50 5.0-5.4; human; PMID 19463875)
- [D-Pro4,D-Trp7,9,10]substance P (4-11) (antagonist; pKi 5.0; rat; PMID 10353842)
- [D-Tpi6, Leu13 ψ(CH2NH)-Leu14]bombesin-(6-14) (antagonist; pIC50 8.8-8.9; human; PMID 19463875)
- [D-Tpi6, Leu13 ψ(CH2NH)-Leu14]bombesin-(6-14) (antagonist; pIC50 8.0; mouse; PMID 1726427)
- [D-Tpi6, Leu13 ψ(CH2NH)-Leu14]bombesin-(6-14) (antagonist, selective; pIC50 8.9; human; PMID 19463875)
- [Leu14, ψ 13-14)]bombesin (antagonist; pIC50 8.1-8.1; human; PMID 19463875)
- [Leu14, ψ 13-14)]bombesin (antagonist; pKi 8.1; human; PMID 7838118)
- bantag-1 (antagonist; pIC50 5.0-5.4; human; PMID 20096642, 23892571)
- kuwanon H (antagonist; pIC50 6.5; mouse; PMID 7646517)

Target: BB2 receptor
Family: Bombesin receptors
Genes: human GRPR; mouse Grpr; rat Grpr